Epha6
Organism: Mus musculus
Protein name: Ephrin type-A receptor 6

Ligands in cell-cell communication lists:
1. Efna1 (Ephrin-A1): listed by Baccin 2020, Cain 2020, CellTalkDB, ConnectomeDB2025, LIANA mouse consensus, NicheNet v1, Skelly 2018; secreted ligand; curators' verdict: not expressed; PMID 9330863, 11114742, 22568954, 8755474
2. Efna2 (Ephrin-A2): listed by Baccin 2020, Cain 2020, CellTalkDB, ConnectomeDB2025, LIANA mouse consensus, NicheNet v1, Skelly 2018; membrane ligand; curators' verdict: not expressed; PMID 11114742, 22568954, 9330863
3. Efna3 (Ephrin-A3): listed by Baccin 2020, Cain 2020, CellTalkDB, ConnectomeDB2025, LIANA mouse consensus, NicheNet v1, Skelly 2018; inferred from the human pair; membrane ligand; curators' verdict: not expressed; PMID 9330863, 11114742, 22568954
4. Efna4 (Ephrin-A4): listed by Baccin 2020, Cain 2020, CellTalkDB, ConnectomeDB2025, LIANA mouse consensus, NicheNet v1, Skelly 2018; membrane ligand; curators' verdict: not expressed; PMID 11114742, 22568954, 8755474
5. Efna5 (Ephrin-A5): listed by Baccin 2020, Cain 2020, CellTalkDB, ConnectomeDB2025, LIANA mouse consensus, NicheNet v1, Skelly 2018; inferred from the human pair; membrane ligand; curators' verdict: not expressed; PMID 9330863, 11114742, 22568954
6. Efnb2 (Ephrin-B2): listed by Baccin 2020, Cain 2020, CellTalkDB, ConnectomeDB2025, LIANA mouse consensus, NicheNet v1, Skelly 2018; inferred from the human pair; predicted; membrane ligand; curators' verdict: not expressed; PMID 10648835
7. Efnb1 (Ephrin-B1): listed by Cain 2020, CellTalkDB, LIANA mouse consensus, NicheNet v1, Skelly 2018; predicted; PMID 10792438
8. Gpha2 (Glycoprotein hormone alpha-2): listed by LIANA mouse consensus, NicheNet v1; predicted
9. Efnb3 (Ephrin-B3): listed by NicheNet v1; predicted